SR 12813
Rattus norvegicus, Comparative Toxicogenomics Database, MeSH C100355

SR 12813 results in increased activity of protein:
- Nr1i2 (PMID 27732639)
